Organism: Histophilus somni (strain 129Pt) (Haemophilus somnus)

Member: Lipoprotein signal peptidase, gene lspA (HS_0185), UniProt Q0I1V9, EC 3.4.23.36
  Release of signal peptides from bacterial membrane prolipoproteins. Hydrolyzes -Xaa-Yaa-Zaa-|-(S,diacylglyceryl)Cys-, in which Xaa is hydrophobic (preferably Leu), and Yaa (Ala or Ser) and Zaa (Gly or Ala) have small, neutral side chains.
  Location: Cell inner membrane; Multi-pass membrane protein
  Evidence for the pathway: by sequence model

Pathway: lipoprotein biosynthesis (signal peptide cleavage) (protein modification) in Histophilus somni (strain 129Pt) (Haemophilus somnus).
